SynGO synapse annotation of Tent2
Organism: Rattus norvegicus
Type: Gene Ontology causal activity model
Rationale: [Fig.2: "Gld2 regulates basal and NMDA-induced dendritic poly(A)" - "NMDA treatment (100 nM, 30 seconds) increased dendritic oligo(dT) FISH intensity by 55% in distal regions as compared to control (Figure 2B), which was abrogated by the NMDAR antagonist APV (data not shown). NMDA did not affect dendritic αCaMKII mRNA levels (Figure 2B,S2B), indicating negligible transcript transport to distal dendrites during the brief stimulation. To determine if dendritic polyadenylation was sensitive to Gld2, neurons were transduced with lentiviruses expressing Gld2 shRNA or a control (Figure S5). Depletion of Gld2 reduced dendritic oligo(dT) FISH signals relative to controls (Figure 2C,D), indicating that this enzyme regulates dendritic polyadenylation."] [Fig.4: "Identification of mRNAs whose polyadenylation is controlled by Gld2" - "The data presented above imply that Gld2 controls dendritic polyadenylation and translation of specific mRNAs. To identify them, RNA was extracted from hippocampal neurons transduced with Gld2 shRNA-expressing or control lentivirus...Twenty-seven of these mRNAs have been implicated in synaptic plasticity and/or nervous system disorders; five were selected and the microarray data were validated by qRTPCR (Figure 4C). HuD (RNA binding protein) and Neto2 (kainate receptor modulator) mRNAs were reduced in the total and poly(A) RNA fractions following Gld2 knockdown, suggesting that they became unstable or their transcription was indirectly reduced upon Gld2 depletion. NR2A (NMDAR subunit) and Ago3 (Piwi protein) mRNAs were reduced only in the poly(A) RNA fraction, suggesting that their poly(A) tails were shortened by Gld2 depletion without affecting stability..."] [Fig.5: "Bidirectional control of NR2A protein expression by Gld2 and Ngd" - "Upon Gld2 knockdown in hippocampal neurons, HuD and NR2A protein levels decreased by 27% and 31%, respectively (neither tubulin nor HuR was significantly affected) (Figure 5A). Conversely, depletion of Ngd, a translational repressor that inhibits eIF4F assembly (Jung et al. 2006), resulted in a 40% increase in NR2A (HuD was not measured; note that although tubulin was unaffected, the NMDAR subunit NR1 increased by ~20%) (Figure 5B). To determine if this regulation occurs in dendrites, we performed immunocytochemistry for NR2A following depletion of Gld2 or Ngd. While NR1 signal was not significantly altered, depletion of Gld2 reduced dendritic NR2A by ~20% and depletion of Ngd increased it by 30% (Figure 5C,D)."] [Fig.6: "NMDA induces Gld2-dependent polyadenylation and translation of NR2A mRNA"] Fig.7: "shRNA-mediated knockdown of Gld2 and Ngd impair LTP at medial perforant pathway to DG granule cell synapses". Experimental description: - "Rat hippocampal neuron cultures were prepared as described"
Gene products: Tent2

Annotated activities:
1. activity of Tent2 [RNAi, field potential recording: PMID 22727665]
   part of: postsynaptic modulation of chemical synaptic transmission (occurs in perforant pathway to dendrate granule cell synapse) [PMID 22727665]